Candidate Homo sapiens genes, from OCR of the figure and alias matching: SLTM, STATH, ALDH3A2

Caption: Putative rhynchophylline and isorhynchophylline biosynthesis pathway in Uncaria rhynchophylla. MEP pathway: “non-mevalonate” pathway; TDC: tryptophan decarboxylase, EC:4.1.1.28; STR: strictosidine synthase, EC:4.3.3.2; P450: cytochrome P450, EC:1.14.-.-.
Paper: De novo transcriptome sequencing and digital gene expression analysis predict biosynthetic pathway of rhynchophylline and isorhynchophylline from Uncaria rhynchophylla, a non-model plant with potent anti-alzheimer’s properties. Qianqian Guo, et al. BMC Genomics. 2014;15(1):676. PMC4143583, F1
Pathway figure: Putative rhynchophylline and isorhynchophylline biosynthesis pathway in Uncaria rhynchophylla
